MNXR169828: heme oxygenase (biliverdin-IX-beta and delta-forming)

Reaction: 3 AH2 + heme b + 3 O2 = biliverdin IXdelta + Fe(2+) + 3 A + CO + 3 H2O
Not balanced or not checked.
Compounds:
- AH2 (MNXM1105763; chebi:17499), H4*, charge 0, SMILES [H][*]([H])([H])[H]
- heme b (MNXM249; chebi:60344), C34H30FeN4O4, charge -2, SMILES C=CC1=C(C)C2=CC3=C(C=C)C(C)=C4C=C5C(C)=C(CCC(=O)[O-])C6=[N+]5[Fe-2]5(N7C(=CC1=[N+]25)C(C)=C(CCC(=O)[O-])C7=C6)N43
- O2 (MNXM735438; chebi:15379), O2, charge 0, SMILES O=O
- biliverdin IXdelta (MNXM1363720; chebi:136510), C33H33N4O6, charge -1, SMILES C=CC1=C(C)/C(=C/C2=C(C=C)C(C)C(=O)N2)[NH+]=C1/C=C1\N/C(=C\C2=NC(=O)C(C)=C2CCC(=O)[O-])C(CCC(=O)[O-])=C1C
- Fe(2+) (MNXM1370983; chebi:29033), Fe, charge 2, SMILES [Fe+2]
- A (MNXM35; chebi:13193), H4*, charge 0, SMILES [H][*]([H])([H])[H]
- CO (MNXM726637; chebi:17245), CO, charge 0, SMILES [C-]#[O+]
- H2O (WATER; mnx:WATER), H2O, charge 0, SMILES [H]O[H]
EC numbers: 1.14.99.58 (heme oxygenase (biliverdin-IX-beta and delta-forming))

The same reaction in each source database:
- Rhea 52224: heme b + 3 AH2 + 3 O2 + 3 H(+) = biliverdin IXdelta + CO + Fe(2+) + 3 A + 3 H2O
